Organism: Leptospira interrogans serogroup Icterohaemorrhagiae serovar copenhageni (strain Fiocruz L1-130)

Member: Phosphate acyltransferase, gene plsX (LIC_12443), UniProt Q72PM6, EC 2.3.1.274
  a fatty acyl-[ACP] + phosphate = an acyl phosphate + holo-[ACP] [RHEA:42292]
  Location: Cytoplasm
  Evidence for the pathway: by sequence model
Member: Glycerol-3-phosphate acyltransferase, gene plsY (LIC_12416), UniProt Q72PQ2, EC 2.3.1.275
  an acyl phosphate + sn-glycerol 3-phosphate = a 1-acyl-sn-glycero-3-phosphate + phosphate [RHEA:34075]
  Location: Cell inner membrane; Multi-pass membrane protein
  Function: Catalyzes the transfer of an acyl group from acyl-phosphate (acyl-PO(4)) to glycerol-3-phosphate (G3P) to form lysophosphatidic acid (LPA). This enzyme utilizes acyl-phosphate as fatty acyl donor, but not acyl-CoA or acyl-ACP.
  Evidence for the pathway: by sequence model

Pathway: phospholipid metabolism (lipid metabolism) in Leptospira interrogans serogroup Icterohaemorrhagiae serovar copenhageni (strain Fiocruz L1-130).
